Plant apocarotenoids: from retrograde signaling to interspecific communication
Plant apocarotenoids: from retrograde signaling to interspecific communication. Juan C. Moreno, et al. Plant J. 2021 Jan;105(2):351-375. PMC7898548, Figure 1

Carotenoid biosynthetic pathway and plant apocarotenoid regulatory metabolites.Geranylgeranyl pyrophosphate (GGPP) is synthesized by the GGPP SYNTHASE (GGPPS) in plastids through the condensation of three isopentenyl diphosphates (IPP) and one dimethylallyl diphosphate (DMAPP). Sequentially, two GGPP molecules are used by the PHYTOENE SYNTHASE (PSY) to produce 15‐cis‐phytoene, which is an important rate‐limiting step in the synthesis of carotenoids. Then 15‐cis‐phytoene is converted into lycopene via multiple steps of desaturation and isomerization catalyzed by enzymes, including PHYTOENE DESATURASE (PDS), ζ‐CAROTENE ISOMERASE (Z‐ISO), ζ‐CAROTENE DESATURASE (ZDS), and CAROTENOID ISOMERASE (CRTISO). These multiple reactions are performed by a single enzyme, CRTI, in non‐photosynthetic bacteria. The enzymatic activity of Z‐ISO and CRTISO can be partially replaced by photoisomerization in plants. Cyclization of lycopene is catalyzed by LYCOPENE β‐ and ɛ‐CYCLASE (LCYb and LCYe) that form the β‐ or ε‐ionone rings of carotenes, respectively. β‐ and α‐Carotenes are subsequently converted into their downstream xanthophylls, such as zeaxanthin by NON‐HEME DIIRON OXIDASE (HYD)/CYP97A, and lutein by the action of CYP97A and CYP97C, respectively. Then zeaxanthin and violaxanthin can be interconverted in each other by the action of ZEAXANTHIN EPOXIDASE (ZEP) and VIOLAXANTHIN DE‐EPOXIDASE (VDE). Afterwards, violaxanthin is transformed into neoxanthin by NEOXANTHIN SYNTHASE (NSY). Modified bonds or moieties are colored red. Norflurazon (NFZ) and 2‐(4‐chlorophenylthio) ethyl‐diethylammonium chloride (CPTA) are inhibitors of carotenoid biosynthesis, affecting the enzymes PDS, LCYb and LCYe. Carotenoids can be metabolized into various apocarotenoids with important biological functions, via different processes. Representative bioactive apocarotenoids are boxed with a rectangular dash box. Sun image represents photoisomerization. CYP97, cytochrome P450 type carotenoid hydroxylase; IDI, isopentenyl diphosphate isomerase; IPP, isopentenyl diphosphate; LCDAs, linear cis‐carotene‐derived apocarotenoids; LCYb, LYCOPENE β‐CYCLASE; LCYe, LYCOPENE ɛ‐CYCLASE.
